Possible Homo sapiens genes, matched automatically to the figure's text: LTBR, BCR, CD40, RELB, RELA

Caption: Nuclear factor-κB (NF-κB) signaling pathway. The NF-κB signaling cascade comprises two separate pathways. The canonical pathway (left) is activated by signals through several cell surface receptors, including the B-cell receptor (BCR), Toll-like receptor, and CD40. The activation results in the nuclear translocation of the heterodimers constituted by the canonical NF-κB subunits RELA, c-REL and p50 where they activate the transcription of target genes. The alternative pathway (right) is activated by B cell-activating receptor (BAFFR), lymphotoxin-β receptor (LT-βR), and CD40. Proteasomal degradation of p100 results in the generation of the major heterodimer of the alternative pathway RELB/p52, which translocates to the nucleus and activates target-gene transcription. Only RELA, RELB, and c-REL can transcribe target genes due to transactivation domains.
Paper: Aberrant Activation of NF-κB Signalling in Aggressive Lymphoid Malignancies. Ruth Kennedy, et al. Cells. 2018 Nov;7(11):189. PMC6262606, F1
Pathway figure: Nuclear factor-kappa B signaling pathway
